1.6.5
Organism: Homo sapiens
Source: Almen2009, classes

Members (13):
1. MT-ND1, MT-ND2, MT-ND4L, NDUFA1, NDUFA4, NDUFB1, NDUFB11, NDUFB3, NDUFB4, NDUFB5, NDUFB6, NDUFB8, NDUFC2